Reaction: UDP-D-glucuronate + G00162 <=> UDP + G00163
KEGG reaction R05935

Equation
UDP-D-glucuronate + G00162 <=> UDP + G00163

Pathways
  Glycosaminoglycan biosynthesis - heparan sulfate / heparin (map00534)
  Metabolic pathways (map01100)

Modules
  Glycosaminoglycan biosynthesis, heparan sulfate backbone (M00059)

Enzymes
  N-acetylglucosaminyl-proteoglycan 4-beta-glucuronosyltransferase (EC 2.4.1.225)

Orthologs
  glucuronyl/N-acetylglucosaminyl transferase EXT1 (EXT1, K02366): human EXT1
  glucuronyl/N-acetylglucosaminyl transferase EXT2 (EXT2, K02367): human EXT2
